Pathway figure: Comparative transcriptome analysis identified important genes and regulatory pathways for flower color variation in Paphiopedilum hirsutissimum
Paper: Comparative transcriptome analysis identified important genes and regulatory pathways for flower color variation in Paphiopedilum hirsutissimum. Xiuling Li, et al. BMC Plant Biol. 2021;21:495. PMC8549352, F6

Caption: Overview of carotenoids biosynthesis pathway and involvement of differentially expressed genes (DEGs) in Paphiopedilum hirsutissimum flower. Heatmaps were generated using Log2FC based on FPKM values and the DEGs encoding specific enzymes are denoted in blue color. In scale bar, red color shows upregulation, white color shows downregulation, and orange color means no change. Phytoene desaturase (PDS), ζ-carotene desaturase (ZDS), lycopene β-cyclase (β-LCY), lycopene ε -cyclase (ε-LCY), β-carotene isomerase (DWARF27), 9-cis-β-carotene 9′,10′-cleaving dioxygenase (CCD7) and carlactone synthase (CCD8), zeaxanthin epoxidase (ZEP), epsilon hydroxylase (LUT1), violaxanthin de-epoxidase (VDE), 9-cis-epoxycarotenoid dioxygenase (NCED), (+)-abscisic acid 8′-hydroxylase (CYP707A), xanthoxin dehydrogenase (ABA2)
